augmin complex subunit 8
KEGG ortholog K25918
Symbol: AUG8

[Functional classification]
- KEGG Orthology (KO) > Brite Hierarchies > Protein families: genetic information processing > Chromosome and associated proteins
- Chromosome and associated proteins > Eukaryotic type > Centrosome formation proteins > Augmin complex

[Genes in model organisms]
- Arabidopsis thaliana (thale cress): QWRF8
- Oryza sativa japonica (Japanese rice): P0418B08.3

[References]
- Hotta T et al. Characterization of the Arabidopsis augmin complex uncovers its critical function in the assembly of the acentrosomal spindle and phragmoplast microtubule arrays. Plant Cell 24:1494-509 (2012) doi:10.1105/tpc.112.096610
